Operon: grpE
Organism: Escherichia coli K-12 MG1655
Source: RegulonDB 14.5
Location: 2750115-2750708, reverse strand
Promoter sequences: the transcription start is the capital letter

Genes in order:
1. grpE (b2614): nucleotide exchange factor GrpE

Transcription units:
- grpE, from promoter grpEp (sigma32), start -39 from grpE, sequence gattgatgacaatgtgagtgcttcccttgaaaccctgaaactgatccccataataagcgaAgttagcgagatgaatgcgaa; activated by CRP-cyclic-AMP. Strong evidence, PMID 3045760.
